hydroperoxyisophosphamide
Homo sapiens, Comparative Toxicogenomics Database, MeSH C012353

Interactions in context:
- ALDH1A1 protein results in decreased susceptibility to hydroperoxyisophosphamide (PMID 8662658)
- BAX promotes the reaction [hydroperoxyisophosphamide results in increased activity of CASP8 protein] (PMID 11723234)
- BAX promotes the reaction [hydroperoxyisophosphamide results in increased activity of CASP9 protein] (PMID 11723234)
- BCL2 inhibits the reaction [hydroperoxyisophosphamide results in increased activity of CASP8 protein] (PMID 11723234)
- BCL2 inhibits the reaction [hydroperoxyisophosphamide results in increased activity of CASP9 protein] (PMID 11723234)
- BCL2 results in decreased susceptibility to hydroperoxyisophosphamide (PMID 11723234)
- GSTP1 gene affects the susceptibility to hydroperoxyisophosphamide (PMID 12360105)
